Type: synthetic organic

Targets:
1. TRPV4 [TRPV4] (activator, activation, selective; pEC50 8.7; human; PMID 18499743)
2. TRPV4 [Trpv4] (activator, activation; pEC50 7.7; mouse; PMID 18499743)
3. TRPV4 [Trpv4] (activator, activation; pEC50 8.0; rat; PMID 18499744)

Ligand: GSK1016790A